General procedure for the synthesis and metabolism of glutathione
Study of Linkage between Glutathione Pathway and the Antibiotic Resistance of Escherichia coli from Patients’ Swabs. Marketa Kominkova, et al. Int J Mol Sci. 2015 Apr;16(4):7210-7229. PMC4425013, F1

A general procedure for the synthesis and metabolism of glutathione. γ-glutamylcysteine (γ-Glu-Cys) arises due to the γ-glutamylcysteine synthase (GCL) from glutamic acid (Glu) and cysteine (Cys). The reduced form of glutathion (GSH) is synthesized from GCL and glycine (Gly) due to the glutathione synthase (GSS). As an antioxidant, GSH is oxidized to form oxidized glutathione (GSSG) with the participation of the glutathione peroxidase (GPx). Thanks to the action of glutathione reductase (GR) glutathione occurs primarily in the form of GSH. γ-glutamyl transpeptidase (GGT) causes the glutathione degradation in the cells to glutamic acid (Glu) and dipeptide cysteinylglycine (Cys-Gly).
